Curated chemical-gene interactions, Comparative Toxicogenomics Database
Organism: Mus musculus

The compound results in increased activity of protein:
- Taar1 (PMID 19725810)

Interactions in context:
- [the compound results in increased activity of TAAR1 protein] which results in increased abundance of Cyclic AMP (PMID 19725810)

Compound: tryptamine (MeSH C030820)
